Pathway figure: Signaling pathway of HMGB1 in cerebral venous sinus thrombosis
Paper: The role of high mobility group box 1 protein in acute cerebrovascular diseases. Shu-Wen Mu, et al. Biomed Rep. 2018 Sep;9(3):191-197. PMC6158396, Figure 2
Text mining of the figure suggests these Homo sapiens genes: NFKB1, HMGB1, TLR4, TNF, AGER, CCL2, IL6

Caption: Signaling pathway of HMGB1 in cerebral venous sinus thrombosis. Following thrombosis, the pressure in the veins and capillaries is higher and blood return is limited, leading to tissue hypoxia. Subsequently, damaged tissue can actively or passively release HMGB1, triggering downstream inflammatory responses, participating in BBB disruption, apoptosis and nerve damage, and further aggravating brain damage. HMGB1, high mobility group box B1; BBB, blood brain barrier; TNF-α, tumor necrosis factor α; IL, interleukin; MCP-1, monocyte chemoattractant protein-1; TLR-4, Toll-like receptor 4.
